lrmda (ZFIN:ZDB-GENE-050522-285)
Organism: Danio rerio
Type: Gene Ontology causal activity model

Annotated activities:
- lrmda acts causally upstream of or within pigmentation [mutant phenotype: PMID 23395477]
- lrmda acts causally upstream of or within melanocyte differentiation [mutant phenotype: PMID 23395477]